Genetic Variation in Plant CYP51s Confers Resistance against Voriconazole, a Novel Inhibitor of Brassinosteroid-Dependent Sterol Biosynthesis
Genetic Variation in Plant CYP51s Confers Resistance against Voriconazole, a Novel Inhibitor of Brassinosteroid-Dependent Sterol Biosynthesis. Wilfried Rozhon, et al. PLoS One. 2013;8(1):e53650. PMC3546049, F4

Sterol and BR contents were quantified by GC-MS in two independent experiments in which arabidopsis seedlings grown either on media containing 3 µM voriconazole or on unsupplemented media for 10 d were compared. Sterol (µg/g fw) and BR levels (ng/g fw) are shown in the table. nd, not detected (below detection limit). For illustration changes are marked in the pathway, which was adapted from , , . ↑, up; ↓, down; ∼, changes less than 2-fold. Biosynthetic enzymes of the cytochrome P450 family are in bold.

Automatic matches of the figure's words to Homo sapiens gene names (unchecked): CPD
